POLR2B: pathway-derived functional interactions
Reactome functional interaction network. Organism: Homo sapiens.

POLR2B acts on [catalysis, same complex, shared input] ACIN1, AQR, BCAS2, BUD13, BUD31, C9ORF78, CACTIN, CASC3, CCAR1, CCDC12, CDC40, CDC5L, CHERP, CRNKL1, CTNNBL1, CWC15, CWC22, CWC25, CWC27, DDX41, DDX42, DDX46, DHX16, DHX35, DHX38, DHX8, DNAJC8, EIF4A3, ELL2, ELL3, FAM32A, FAM50A, GPATCH1, GPKOW, GTF2A1, GTF2A2, GTF2B, GTF2E1, GTF2E2, HSPA8, ICE1, ICE2, INTS1, INTS10, INTS11, INTS12, INTS13, INTS14, INTS2, INTS3, INTS4, INTS5, INTS6, INTS7, INTS8, INTS9, ISY1, LENG1, MAGOH, MAGOHB, MFAP1, NABP1, NABP2, NKAP, NSRP1, PHF5A, PLRG1, PNN, PPIE, PPIG, PPIL1, PPIL2, PPIL3, PPIL4, PPP1R8, PPWD1, PRCC, PRKRIP1, PRPF18, PRPF19, PRPF38A, PUF60, RBM17, RBM22, RBM5, RBM8A, RBMX2, RNF113A, RNPS1, RPS27A, SAP18, SDE2, SF3A1, SF3A2, SF3A3, SF3B1, SF3B2, SF3B3, SF3B4, SF3B5, SF3B6, SLU7, SMNDC1, SNIP1, SNRPA1, SNRPB2, SNRPN, SNW1, STEEP1, SYF2, TAF1, TAF10, TAF11, TAF12, TAF13, TAF15, TAF1L, TAF2, TAF3, TAF4, TAF4B, TAF5, TAF6, TAF7, TAF9, TAF9B, TBP, TCERG1, U2SURP, UBA52, UBB, UBC, UBL5, UPF3B, WBP4, WDR70, XAB2, YJU2, ZC3H8, ZMAT2, ZNF830.
POLR2B acts on [catalysis, shared input] CWF19L2, GCFC2, TFIP11.
POLR2B acts on and is acted on by [activation, catalysis, same complex, shared input] ELL.
POLR2B acts on and is acted on by [catalysis, same complex, same reaction, shared input] POLR2A, POLR2C, POLR2D, POLR2E, POLR2F, POLR2G, POLR2H, POLR2I, POLR2J, POLR2K, POLR2L.
POLR2B acts on and is acted on by [catalysis, same complex, shared input] CCNH, CDK7, DHX15, ERCC2, ERCC3, GTF2F1, GTF2F2, GTF2H1, GTF2H2, GTF2H3, GTF2H4, GTF2H5, MNAT1, PQBP1, SNRPB, SNRPD1, SNRPD2, SNRPD3, SNRPE, SNRPF, SNRPG, WBP11.
POLR2B acts on and is inhibited (-) by [activation, inhibition, same complex, same reaction, shared input] EGR2.
POLR2B acts on and is inhibited (-) by [activation, inhibition] HOXB3.
POLR2B is acted on by [activation, same complex, shared input] SUPT4H1, SUPT5H.
POLR2B is acted on by [activation, same complex] PCF11.
POLR2B is acted on by [activation] HOXA1, MYBL1, SSU72.
POLR2B is acted on by [catalysis, same complex, same reaction, shared input] ASH2L, DPY30, KDM6A, KMT2C, KMT2D, NCOA6, PAGR1, PAXIP1, RBBP5, WDR5.
POLR2B is acted on by [catalysis, same complex, shared input] CCNK, CCNT1, CCNT2, CDK9, CTDP1.
POLR2B is acted on by [catalysis] LIG1, LIG3, METTL14, METTL3, WTAP, XRCC1.
POLR2B is acted on by [expression control, same complex, same reaction, shared input] EP300.
POLR2B is acted on by [expression control] CEBPB, HNF4A.
POLR2B is functionally linked, without direction, to [activation, inhibition, same complex, shared input] ESRP1, ESRP2, HNRNPA1, HNRNPF, HNRNPH1, HNRNPM, PTBP1, RBFOX2, TIA1, TIAL1.
POLR2B is functionally linked, without direction, to [same complex, same reaction, shared input] H3C1, H3C15, HOXB1, MEIS1, NCOA3, PBX1, PKNOX1, RARA, RARG, RXRA.
POLR2B is functionally linked, without direction, to [same complex, shared input] AFF4, AGO1, AGO2, ALYREF, CDC73, CDK12, CREBBP, CTCF, CTR9, CUL4A, CUL4B, DDB1, DDX23, DDX39B, DDX5, DHX9, EAF1, EAF2, EFTUD2, ELOA, ELOA2, ELOB, ELOC, ERCC1, ERCC4, ERCC5, ERCC6, ERCC8, ESR1, FUS, HNRNPA2B1, HNRNPA3, HNRNPC, HNRNPD, HNRNPH2, HNRNPK, HNRNPL, HNRNPR, HNRNPU, HTATSF1, IK, IWS1, LEO1, LSM2, LSM3, LSM4, LSM5, LSM6, LSM7, LSM8, LUC7L3, MAFB, MLLT1, MLLT3, MTREX, NCBP1, NCBP2, NELFA, NELFB, NELFCD, NELFE, PAF1, PAX6, PCBP1, PCBP2, PCNA, PDCD7, PHAX, POLD1, POLD2, POLD3, POLD4, POLK, POU2F1, POU2F2, PPIH, PRP4K, PRPF3, PRPF31, PRPF4, PRPF40A, PRPF6, PRPF8, RARB, RBM10, RBM25, RBM39, RBM42, RBM7, RBMX, RBX1, RFC1, RFC2, RFC3, RFC4, RFC5, RNGTT, RNMT, RNPC3, RPA1, RPA2, RPA3, RPAP2, RPRD1A, RPRD1B, RPRD2, RTF1, SART1, SF1, SKIC8, SMU1, SNAPC1, SNAPC2, SNAPC3, SNAPC4, SNAPC5, SNRNP200, SNRNP25, SNRNP27, SNRNP35, SNRNP40, SNRNP48, SNRNP70, SNRPA, SNRPC, SNU13, SP1, SRRM1, SRRM2, SRRT, SRSF1, SRSF10, SRSF11, SRSF12, SRSF2, SRSF3, SRSF4, SRSF5, SRSF6, SRSF7, SRSF8, SRSF9, SSRP1, SUGP1, SUPT16H, SUPT6H, TAF8, TCEA1, TRA2B, TXNL4A.
POLR2B is functionally linked, without direction, to [same complex, shared input] U2AF1, U2AF1L4, U2AF2, USP39, USP7, UVSSA, XPA, YBX1, YY1, ZCRB1, ZMAT5, ZNF143, ZRSR2.
POLR2B is functionally linked, without direction, to [same complex] CD2BP2, CLP1, CPSF1, CPSF2, CPSF3, CPSF4, CPSF6, CPSF7, CSTF1, CSTF2, CSTF2T, CSTF3, ELAVL1, ELAVL2, FIP1L1, HNRNPA0, HNRNPUL1, JUN, NUDT21, PABPN1, PAPOLA, SYMPK, WDR33.
POLR2B is functionally linked, without direction, to [same reaction] CNOT6, CNOT9, PIAS2, ZNF335.
POLR2B is functionally linked, without direction, to [shared input] AJUBA, COPS2, COPS3, COPS4, COPS5, COPS6, COPS7A, COPS7B, COPS8, EED, EZH2, GPS1, HDAC3, NCOR1, PCGF2, RBBP4, RBBP7, SUZ12.
POLR2B is inhibited by (-) [inhibition, same complex, same reaction, shared input] H3-3A, H4C1.
POLR2B is inhibited by (-) [inhibition] ACD, ATRX, DAXX, POT1, TERF1, TERF2, TERF2IP, TINF2.